tabun
Sus scrofa, Comparative Toxicogenomics Database, MeSH C009374

Tabun results in decreased activity of protein:
- ACHE (PMID 20347021)

Interactions in context:
- 4-hydroxyiminomethyl-1-methylpyridinium iodide inhibits the reaction [tabun results in decreased activity of ACHE protein] (PMID 20370537)
- pralidoxime inhibits the reaction [tabun results in decreased activity of ACHE protein] (PMID 20370537)
